Hypertrophic cardiomyopathy
KEGG disease H00292
Category: Cardiovascular disease

Hypertrophic cardiomyopathy (HCM/CMH) is a primary myocardial disorder with an autosomal dominant pattern of inheritance that is characterized by hypertrophy of the left ventricles with histological features of myocyte hypertrophy, myofibrillar disarray, and interstitial fibrosis. HCM is one of the most common inherited cardiac disorders, with a prevalence in young adults of 1 in 500. Hundreds of mutations in the genes that encode protein constituents of the sarcomere have been identified in HCM. These mutations increase the Ca2+ sensitivity of cardiac myofilaments. Increased myofilament Ca2+ sensitivity is expected to increase the ATP utilization by actomyosin at submaximal Ca2+ concentrations, which might cause an imbalance in energy supply and demand in the heart under severe stress. The inefficient use of ATP suggests that an inability to maintain normal ATP levels could be the central abnormality. This theory might be supported by the discovery of the role of a mutant PRKAG2 gene in HCM, which in active form acts as a central sensing mechanism protecting cells from depletion of ATP supplies. The increase in the myofilament Ca2+ sensitivity well account for the diastolic dysfunction of model animals as well as human patients of HCM. It has been widely proposed that left ventricular hypertrophy is not a primary manifestation but develops as compensatory response to sarcomere dysfunction.

[Genes]
(CMH1) MYH7 (myosin heavy chain 7)
(CMH1) MYLK2 (myosin light chain kinase 2)
(CMH1) CAV3 (caveolin 3)
(CMH2) TNNT2 (troponin T2, cardiac type)
(CMH3) TPM1 (tropomyosin 1)
(CMH4) MYBPC3 (myosin binding protein C3)
(CMH6) PRKAG2 (protein kinase AMP-activated non-catalytic subunit gamma 2)
(CMH7) TNNI3 (troponin I3, cardiac type)
(CMH8) MYL3 (myosin light chain 3)
(CMH9) TTN (titin)
(CMH10) MYL2 (myosin light chain 2)
(CMH11) ACTC1 (actin alpha cardiac muscle 1)
(CMH12) CSRP3 (cysteine and glycine rich protein 3)
(CMH13) TNNC1 (troponin C1, slow skeletal and cardiac type)
(CMH14) MYH6 (myosin heavy chain 6)
(CMH15) VCL (vinculin)
(CMH16) MYOZ2 (myozenin 2)
(CMH17) JPH2 (junctophilin 2)
(CMH18) PLN (phospholamban)
(CMH20) NEXN (nexilin F-actin binding protein)
(CMD1KK/CMH22) MYPN (myopalladin)
(CMD1AA/CMH23) ACTN2 (actinin alpha 2)
(CMD1C/CMH24) LDB3 (LIM domain binding 3)
(CMH25) TCAP (titin-cap)
(CMH26) FLNC (filamin C)
(CMH27) ALPK3 (alpha kinase 3)
(CMH28) FHOD3 (formin homology 2 domain containing 3)
(CMH29) KLHL24 (kelch like family member 24)
(CMH30) CORIN (corin, serine peptidase)
(CMH31) TRIM63 (tripartite motif containing 63)

[Pathways]
Calcium signaling pathway (hsa04020)
Cytoskeleton in muscle cells (hsa04820)

[Networks]
Calcium signaling (nt06528)
Cytoskeleton in muscle cells (nt06539)
IgSF CAM signaling (nt06546)

[Drugs]
Mavacamten
Aficamten

[Disease pathway maps]
Hypertrophic cardiomyopathy (hsa05410)

[Classification]
Human diseases in ICD-11 classification > 11 Diseases of the circulatory system > Diseases of the myocardium or cardiac chambers > BC43  Cardiomyopathy
Pathway-based classification of diseases > Signal transduction > nt06528  Calcium signaling
Pathway-based classification of diseases > Cellular processes > nt06546  IgSF CAM signaling
Pathway-based classification of diseases > Cellular processes > nt06539  Cytoskeleton in muscle cells

[Cross-references]
ICD-11: BC43.1
MeSH: D024741
OMIM: 192600 115195 115196 115197 600858 613690 608751 613765 608758 612098 612124 613243 613251 613255 613838 613873 613874 613876 615248 612158 601493 607487 617047 618052 619402 620236 620734 621270

[References]
Fatkin D and Graham RM. Molecular mechanisms of inherited cardiomyopathies. Physiol Rev 82:945-80 (2002) doi:10.1152/physrev.00012.2002
Moolman-Smook JC et al. Molecular genetics of cardiomyopathy: changing times, shifting paradigms. Cardiovasc J S Afr 14:145-55 (2003)
Franz WM et al. Cardiomyopathies: from genetics to the prospect of treatment. Lancet 358:1627-37 (2001) doi:10.1016/S0140-6736(01)06657-0
Marian AJ and Roberts R. The molecular genetic basis for hypertrophic cardiomyopathy. J Mol Cell Cardiol 33:655-70 (2001) doi:10.1006/jmcc.2001.1340
Geisterfer-Lowrance AA et al. A molecular basis for familial hypertrophic cardiomyopathy: a beta cardiac myosin heavy chain gene missense mutation. Cell 62:999-1006 (1990) PMID:1975517 [CMH1 (MYH7)]
Davis JS et al. The overall pattern of cardiac contraction depends on a spatial gradient of myosin regulatory light chain phosphorylation. Cell 107:631-41 (2001) PMID:11733062 [CMH1 (MYLK2)]
Hayashi T et al. Identification and functional analysis of a caveolin-3 mutation associated with familial hypertrophic cardiomyopathy. Biochem Biophys Res Commun 313:178-84 (2004) PMID:14672715 [CMH1 (CAV3)]
Thierfelder L et al. Alpha-tropomyosin and cardiac troponin T mutations cause familial hypertrophic cardiomyopathy: a disease of the sarcomere. Cell 77:701-12 (1994) PMID:8205619 [CMH2 CMH3]
Watkins H et al. Mutations in the cardiac myosin binding protein-C gene on chromosome 11 cause familial hypertrophic cardiomyopathy. Nat Genet 11:434-7 (1995) PMID:7493025 [CMH4]
Blair E et al. Mutations in the gamma(2) subunit of AMP-activated protein kinase cause familial hypertrophic cardiomyopathy: evidence for the central role of energy compromise in disease pathogenesis. Hum Mol Genet 10:1215-20 (2001) PMID:11371514 [CMH6]
Kimura A et al. Mutations in the cardiac troponin I gene associated with hypertrophic cardiomyopathy. Nat Genet 16:379-82 (1997) PMID:9241277 [CMH7]
Poetter K et al. Mutations in either the essential or regulatory light chains of myosin are associated with a rare myopathy in human heart and skeletal muscle. Nat Genet 13:63-9 (1996) PMID:8673105 [CMH8 CMH10]
Satoh M et al. Structural analysis of the titin gene in hypertrophic cardiomyopathy: identification of a novel disease gene. Biochem Biophys Res Commun 262:411-7 (1999) PMID:10462489 [CMH9]
Mogensen J et al. Alpha-cardiac actin is a novel disease gene in familial hypertrophic cardiomyopathy. J Clin Invest 103:R39-43 (1999) PMID:10330430 [CMH11]
Geier C et al. Mutations in the human muscle LIM protein gene in families with hypertrophic cardiomyopathy. Circulation 107:1390-5 (2003) PMID:12642359 [CMH12]
Landstrom AP et al. Molecular and functional characterization of novel hypertrophic cardiomyopathy susceptibility mutations in TNNC1-encoded troponin C. J Mol Cell Cardiol 45:281-8 (2008) PMID:18572189 [CMH13]
Niimura H et al. Sarcomere protein gene mutations in hypertrophic cardiomyopathy of the elderly. Circulation 105:446-51 (2002) PMID:11815426 [CMH14]
Vasile VC et al. A missense mutation in a ubiquitously expressed protein, vinculin, confers susceptibility to hypertrophic cardiomyopathy. Biochem Biophys Res Commun 345:998-1003 (2006) PMID:16712796 [CMH15]
Ruggiero A et al. Pathogenesis of hypertrophic cardiomyopathy caused by myozenin 2 mutations is independent of calcineurin activity. Cardiovasc Res 97:44-54 (2013) PMID:22987565 [CMH16]
Landstrom AP et al. Mutations in JPH2-encoded junctophilin-2 associated with hypertrophic cardiomyopathy in humans. J Mol Cell Cardiol 42:1026-35 (2007) PMID:17509612 [CMH17]
Landstrom AP et al. PLN-encoded phospholamban mutation in a large cohort of hypertrophic cardiomyopathy cases: summary of the literature and implications for genetic testing. Am Heart J 161:165-71 (2011) PMID:21167350 [CMH18]
Wang H et al. Mutations in NEXN, a Z-disc gene, are associated with hypertrophic cardiomyopathy. Am J Hum Genet 87:687-93 (2010) PMID:20970104 [CMH20]
Purevjav E et al. Molecular basis for clinical heterogeneity in inherited cardiomyopathies due to myopalladin mutations. Hum Mol Genet 21:2039-53 (2012) PMID:22286171 [CMD1KK/CMH22]
Theis JL et al. Echocardiographic-determined septal morphology in Z-disc hypertrophic cardiomyopathy. Biochem Biophys Res Commun 351:896-902 (2006) PMID:17097056 [CMD1AA/CMH23 CMD1C/CMH24]
Hayashi T et al. Tcap gene mutations in hypertrophic cardiomyopathy and dilated cardiomyopathy. J Am Coll Cardiol 44:2192-201 (2004) PMID:15582318 [CMH25]
Valdes-Mas R et al. Mutations in filamin C cause a new form of familial hypertrophic cardiomyopathy. Nat Commun 5:5326 (2014) PMID:25351925 [CMH26]
Caglayan AO et al. ALPK3 gene mutation in a patient with congenital cardiomyopathy and dysmorphic features. Cold Spring Harb Mol Case Stud 3:a001859 (2017) PMID:28630369 [CMH27]
Ochoa JP et al. Formin Homology 2 Domain Containing 3 (FHOD3) Is a Genetic Basis for Hypertrophic Cardiomyopathy. J Am Coll Cardiol 72:2457-2467 (2018) PMID:30442288 [CMH28]
Hedberg-Oldfors C et al. Cardiomyopathy with lethal arrhythmias associated with inactivation of KLHL24. Hum Mol Genet 28:1919-1929 (2019) PMID:30715372 [CMH29]
Baris Feldman H et al. Corin and Left Atrial Cardiomyopathy, Hypertension, Arrhythmia, and Fibrosis. N Engl J Med 389:1685-1692 (2023) PMID:37913506 [CMH30]
Olive M et al. New cardiac and skeletal protein aggregate myopathy associated with combined MuRF1 and MuRF3 mutations. Hum Mol Genet 24:3638-50 (2015) PMID:25801283 [CMH31]
